Lev-EIIA (cpd16185) in ModelSEED biochemistry

Formed in:
- Lev-EIIBCD + Lev-EIIA-phosphate <=> Lev-EIIBCD-phosphate + Lev-EIIA (rxn11121)
Consumed in:
- HPr-His15-phosphate + Lev-EIIA <=> HPr + Lev-EIIA-phosphate (rxn11120)